One subsystem of OptFlux repository model iCyn731, a genome-scale metabolic model of an organism that the file does not name: 15 reactions and 13 genes.
The model file names no subsystems; reactions are grouped by the subsystem or pathway that their identifiers have in BiGG, VMH, KEGG or MetaCyc, so a group may be only a fragment of its pathway.

- NAD + ATP -> H+ + ADP + NADP in the cytosol. ATP:NAD+ 2'-phosphotransferase (EC 2.7.1.23), encoded by (Cyan7425_1517) or (Cyan7425_4904).
- H+ + ATP + Nicotinamide ribonucleotide <-> NAD + PPi in the cytosol. ATP:nicotinamide-nucleotide adenylyltransferase (EC 2.7.7.1), encoded by Cyan7425_2237.
- L-Aspartate + O2 -> H2O2 + H+ + Iminoaspartate in the cytosol. L-aspartate oxidase (EC 1.4.3.16), encoded by Cyan7425_2375.
- Glycerone-phosphate + Iminoaspartate -> 2 H2O + H+ + Phosphate + Quinolinate in the cytosol. quinolinate synthase (EC 2.5.1.72), encoded by Cyan7425_4975.
- 2 H+ + PRPP + Quinolinate -> PPi + CO2 + Nicotinate ribonucleotide in the cytosol. Nicotinate-nucleotide:pyrophosphate phosphoribosyltransferase (EC 2.4.2.19), encoded by Cyan7425_2495.
- PPi + Nicotinate ribonucleotide <-> H+ + PRPP + Niacin in the cytosol. Nicotinate D-ribonucleotide:pyrophosphate phosphoribosyltransferase (EC 2.4.2.11), encoded by Cyan7425_2236.
- H2O + ATP + PRPP + Niacin -> PPi + ADP + Phosphate + Nicotinate ribonucleotide in the cytosol. nicotinic acid mononucleotide pyrophosphorylase (EC 2.4.2.11), encoded by Cyan7425_2236.
- H+ + ATP + Nicotinate ribonucleotide <-> PPi + Deamido-NAD in the cytosol. ATP:nicotinamide-nucleotide adenylyltransferase (EC 2.7.7.18), encoded by Cyan7425_2237.
- H2O + ATP + L-Glutamine + Deamido-NAD -> L-Glutamate + NAD + H+ + PPi + AMP in the cytosol. Deamido-NAD+:L-glutamine amido-ligase (AMP-forming) (EC 6.3.5.1), encoded by Cyan7425_2239.
- NH3 + ATP + Deamido-NAD -> NAD + H+ + PPi + AMP in the cytosol. Deamino-NAD+:ammonia ligase (AMP-forming) (EC 6.3.1.5), encoded by Cyan7425_2239.
- Phosphate + Nicotinate D-ribonucleoside <-> Niacin + Ribose 1-phosphate in the cytosol. Nicotinate D-ribonucleoside:orthophosphate ribosyltransferase (EC 2.4.2.1), encoded by Cyan7425_0777.
- Phosphate + N-Ribosylnicotinamide <-> Ribose 1-phosphate + Nicotinamide in the cytosol. N-Ribosylnicotinamide:orthophosphate ribosyltransferase (EC 2.4.2.1), encoded by Cyan7425_0777.
- H2O + Nicotinamide -> NH3 + Niacin in the cytosol. Nicotinamide amidohydrolase (EC 3.5.1.19), encoded by Cyan7425_2210.
- H2O + Nicotinamide ribonucleotide <-> H+ + Phosphate + N-Ribosylnicotinamide in the cytosol. Nicotinamide ribonucleotide phosphohydrolase (EC 3.1.3.5), encoded by Cyan7425_1464.
- NAD + NADPH -> NADH + NADP in the cytosol. NADPH:NAD+ oxidoreductase (B-specific) (EC 1.6.1.1, 1.6.1.2, 1.6.1.3), encoded by Cyan7425_2243 and Cyan7425_2241.

Subsystem: Nicotinate and nicotinamide metabolism